Pathway figure: KEGG functional modules.A: A pathway module
Paper: Evaluation method for the potential functionome harbored in the genome and metagenome. Hideto Takami, et al. BMC Genomics. 2012;13:699-699. PMC3541978, Figure 2
Possible Homo sapiens genes, matched automatically to the figure's text: PC

Caption: KEGG functional modules.A: A pathway module. The module M00009 comprising 8 reactions is defined for the citrate cycle (TCA cycle) core module and represented as a Boolean algebra-like equation of KO identifiers or K numbers for computational applications. The relationship between this module and the corresponding KEGG pathway map is also shown by indicating corresponding K number sets in the module and EC numbers in the pathway map using the same index. In each K number set, vertically connected K numbers indicate a complex and therefore represent “And” or “+” in the Boolean algebra-like equation, whereas horizontally located K numbers indicate alternatives and represent “Or” or “,” in the equation. B: A structural complex module. The structural complex module M00163 comprising 12 (cyanobacteria) or 14 (plant) components is defined for the type I photosystem. The Boolean algebra-like equation and the corresponding KEGG pathway map are also shown. The KEGG pathway map shows the Thermosynechococcus elongatus (cyanobacteria) photosystem. Green and purple boxes indicate plant and cyanobacteria components, respectively.
